A KEGG ortholog group

Pathways
- Ribosome (map03010)
- Coronavirus disease - COVID-19 (map05171)

Diseases
- Diamond-Blackfan anemia (H00237)

Functional classification
- KEGG Orthology (KO) > Brite Hierarchies > Protein families: genetic information processing > Ribosome
- Ribosome > Ribosomal proteins > Eukaryotes > Large subunit
- Ribosomal proteins [br01610.html] > Ribosomal proteins in prokaryotes and eukaryotes

The ortholog described above: large subunit ribosomal protein L27e
KEGG ortholog K02901
Symbol: RP-L27e, RPL27

Genes in model organisms
- Homo sapiens (human): RPL27
- Mus musculus (house mouse): Rpl27
- Drosophila melanogaster (fruit fly): RpL27
- Caenorhabditis elegans (nematode): rpl-27
- Saccharomyces cerevisiae (budding yeast): RPL27B, RPL27A
- Arabidopsis thaliana (thale cress): AT2G32220, AT3G22230, AT4G15000
- Rattus norvegicus (rat): Rpl27-ps4, 100912027, 120097785, Rpl27l5, Rpl27l7, Rpl27, Rpl27l3, Rpl27l1, Rpl27l8
- Danio rerio (zebrafish): rpl27
- Schizosaccharomyces pombe (fission yeast): rpl2702, rpl2701
- Oryza sativa japonica (Japanese rice): 4329034, 4349409

Cross-references
- GO: 0022625

References
- Odintsova TI et al. Characterization and analysis of posttranslational modifications of the human large cytoplasmic ribosomal subunit proteins by mass spectrometry and Edman sequencing. J Protein Chem 22:249-58 (2003) doi:10.1023/a:1025068419698
- Gallagher RA et al. Cloning and nucleotide sequence of a full length cDNA encoding ribosomal protein L27 from human fetal kidney. Biochim Biophys Acta 1217:329-32 (1994) PMID:8148381
